*Citrate Cycle (TCA) in Trypanosoma cruzi Dm28c
Subsystem of iIS312_Trypomastigote, a genome-scale metabolic model of Trypanosoma cruzi Dm28c. It holds 2 reactions and 2 genes.

1. Succinyl-CoA ligase (GDP-forming), EC 6.2.1.4
   CoA + GTP + Succinate ⇌ GDP + Phosphate + Succinyl-CoA  (mitochondria)
   Genes: TCDM_04788

2. Malate dehydrogenase, EC 1.1.1.37, 1.1.1.299
   L-Malate + NAD+ ⇌ H+ + NADH + Oxaloacetate  (cytosol)
   Genes: TCDM_07857